Operon: tynA
Species: Escherichia coli K-12 MG1655
Database: RegulonDB 14.5
Location: 1449076-1451349, reverse strand
Promoter sequences: the transcription start is the capital letter

Genes in order:
1. tynA (b1386): copper-containing amine oxidase

Transcription units:
- tynA, from promoter tynAp (sigma70), start -60 from tynA, sequence gccaaacaacctggcaggtgcaggcaatcccctttgcatcagtactgataatgtgaacctGactaaaccgcccacagagcg; activated by FeaR. Weak evidence, PMID 24013633, 19656291, 34767760.
